Regulon: NagR regulon
Species: Bifidobacterium bifidum NCIMB 41171
Database: RegPrecise 3
Biological process: Lacto-N-biose utilization; Galacto-N-biose utilization
Effector: N-acetylglucosamine-6-phosphate
Regulator family: ROK
Regulator locus tag: BbifN4_010100002379, BbifN4_010100004909
Regulog: NagR - Bifidobacteriaceae
Regulator type: Transcription factor
Size: 10 genes in 5 operons
Method: comparative genomics reconstruction; positions are relative to the first gene's start codon

Regulated operons:
Operon nagR
  Site: ATTTGTTAATTATAGTTACATAA at -168 (score 4.9)
  nagR (BbifN4_010100004909): Transciptional regulator of lacto-N-biose and galacto-N-biose utilization, ROK family
Operon lnbA-lnbB-lnbC
  Site: AAATGTTAATGTAGTTGACATTT at -101 (score 4.7)
  lnbA (BbifN4_010100004949): Predicted galacto-N-biose-/lacto-N-biose ABC transporter, substrate-binding protein
  lnbB (BbifN4_010100004944): Predicted galacto-N-biose-/lacto-N-biose ABC transporter, permease component 1
  lnbC (BbifN4_010100004939): Predicted galacto-N-biose-/lacto-N-biose ABC transporter, permease component 2
Operon nagB-nagA
  Site: ATTAGTTAGTATCATTAACAAAT at -135 (score 6.3)
  nagB (BbifN4_010100002384): Glucosamine-6-phosphate deaminase (EC 3.5.99.6)
  nagA (BbifN4_010100002389): N-acetylglucosamine-6-phosphate deacetylase (EC 3.5.1.25)
Operon nagR
  Site: ATTTGTTAATGATACTAACTAAT at -138 (score 6.3)
  nagR (BbifN4_010100002379): Transciptional regulator of lacto-N-biose and galacto-N-biose utilization, ROK family
Operon nahK-galT2-galE2
  Site: TTATGTAACTATAATTAACAAAT at -144 (score 4.9)
  nahK (BbifN4_010100004904): N-acetylhexosamine 1-kinase (EC:2.7.1.162)
  galT2 (BbifN4_010100004899): UDP-glucose--hexose-1-phosphate uridylyltransferase (EC:2.7.7.12)
  galE2 (BbifN4_010100004894): UDP-glucose 4-epimerase (EC 5.1.3.2)
